REXO1L11P (Homo sapiens): relations recorded in Comparative Toxicogenomics Database

REXO1L11P is affected by cadmium atom [PMID 35301059].